Pathway: farnesyl diphosphate biosynthesis
Organism: Hevea brasiliensis (Para rubber tree) (Siphonia brasiliensis)

Class: Isoprenoid biosynthesis

Sub-pathway: farnesyl diphosphate from geranyl diphosphate and isopentenyl diphosphate
Step 1 of 1: Geranylgeranyl pyrophosphate synthase, chloroplastic, gene GGPS, UniProt Q94ID7, EC 2.5.1.-, 2.5.1.1, 2.5.1.29, 2.5.1.10
  isopentenyl diphosphate + dimethylallyl diphosphate = (2E)-geranyl diphosphate + diphosphate [RHEA:22408]
  isopentenyl diphosphate + (2E)-geranyl diphosphate = (2E,6E)-farnesyl diphosphate + diphosphate [RHEA:19361]
  isopentenyl diphosphate + (2E,6E)-farnesyl diphosphate = (2E,6E,10E)-geranylgeranyl diphosphate + diphosphate [RHEA:17653]
  Cofactors: Mg(2+)
  Location: Plastid, chloroplast
